# GTP-binding protein Rhes (gene RASD2, UniProt Q96D21, HMDBP08548, locus 22q13.1); also called Ras homolog enriched in striatum, Tumor endothelial marker 2

Organism: Homo sapiens
Location: Cell membrane; Lipid-anchor
General function: Involved in GTP binding
Specific function: GTPase signaling protein that binds to and hydrolyzes GTP. Regulates signaling pathways involving G-proteins-coupled receptor and heterotrimeric proteins such as GNB1, GNB2 and GNB3. May be involved in selected striatal competencies, mainly locomotor activity and motor coordination
Domains: Ras (PF00071)

## Associated metabolites
Guanosine triphosphate

## Gene Ontology
Component: cell part; intracellular; membrane
Function: hydrolase activity, acting on acid anhydrides, in phosphorus-containing anhydrides; gtpase activity; gtp binding; guanyl ribonucleotide binding; guanyl nucleotide binding; nucleoside-triphosphatase activity; purine nucleotide binding; pyrophosphatase activity; binding; hydrolase activity, acting on acid anhydrides; hydrolase activity; catalytic activity; nucleotide binding
Process: signal transduction; regulation of cellular process; regulation of biological process; biological regulation; intracellular signal transduction; small gtpase mediated signal transduction

## References
PMID 15489334, PMID 10591208, PMID 15461802, PMID 10947988, PMID 19255495, PMID 11976265, PMID 19498170